Regulon: ZnuR regulon
Species: Thermotoga neapolitana DSM 4359
Database: RegPrecise 3
Biological process: Zinc homeostasis
Regulator family: OmpR
Regulator locus tag: CTN_0563
Regulog: ZnuR - Thermotogales
Regulator type: Transcription factor
Regulation mode: activator
Size: 6 genes in 1 operons
Method: comparative genomics reconstruction; positions are relative to the first gene's start codon

Regulated operons:
- zur-znuA-znuC-znuB-znuR-znuS. Site: TATACCATAATTCGGCATA at -152 (score 6.3). Genes: zur (CTN_0567): Zinc uptake transcriptional regulator, Fur family; znuA (CTN_0566): Zinc uptake ABC transport system, zinc-binding protein; znuC (CTN_0565): Zinc uptake ABC transport system, ATP-binding protein; znuB (CTN_0564): Zinc uptake ABC transport system, permease protein; znuR (CTN_0563): predicted zinc uptake two-component system response regulator, OmpR family; znuS (CTN_0562): predicted zinc uptake two-component system histidine kinase.
